N6-(2-hydroxyethyl)adenosine
Homo sapiens, Comparative Toxicogenomics Database, MeSH C528186

N6-(2-hydroxyethyl)adenosine results in decreased expression of protein:
- BSG (PMID 36574092)
